DUSP2 (Homo sapiens): relations recorded in HumanCyc
Pathway Commons derived these pairs by rule from the database's reactions. Any PMIDs belong to those reactions, and may not test the pair.

DUSP2 catalyses a step that precedes the step catalysed by GALNT1 [PMID 7592619, 8690719]; GALNT10; GALNT11; GALNT12; GALNT13; GALNT14; GALNT15; GALNT16; GALNT17; GALNT18; GALNT2; GALNT3; GALNT4; GALNT5; GALNT6; GALNT7; GALNT8; GALNT9; GALNTL6; OGT [PMID 2137449]; SELENOO [PMID 30270044]; TPST1 [PMID 9501187]; TPST2.